Drug: Pipamperone hydrochloride (JAN)
KEGG drug D01482

Properties
- Formula: C21H30FN3O2. 2HCl
- Exact mass: 447.1856
- Mol weight: 448.40

Efficacy
- Antipsychotic, Dopamine D2 receptor antagonist

Targets
- DRD2

Pathways of the targets
- Neuroactive ligand-receptor interaction (hsa04080)
- Dopaminergic synapse (hsa04728)

Class
- Neuropsychiatric agent
- DG01478  Dopamine antagonist
- DG01474  Dopamine D2-receptor antagonist
- DG03200  Antipsychotic agent
- DG01940  Butyrophenone derivative

Classification
- Anatomical Therapeutic Chemical (ATC) classification > N NERVOUS SYSTEM > N05 PSYCHOLEPTICS > N05A ANTIPSYCHOTICS > N05AD Butyrophenone derivatives > N05AD05 Pipamperone
- Therapeutic category of drugs in Japan > 1  Agents affecting nervous system and sensory organs > 11  Agents affecting central nervous system > 117  Psychotropics > 1179  Others
- Drug groups > Neuropsychiatric agent > DG01478  Dopamine antagonist > DG01474  Dopamine D2-receptor antagonist > DG00889  Pipamperone
- Drug groups > Neuropsychiatric agent > DG03200  Antipsychotic agent > DG01940  Butyrophenone derivative > DG00889  Pipamperone
- Target-based classification of drugs > G Protein-coupled receptors > Rhodopsin family > Dopamine > DRD2

Comment
- Butyrophenone derivative
- Therapeutic category: 1179
- ATC code: N05AD05
- Chemical structure group: DG00889
- Product (DG00889): D01482<JP>

Cross-references
- CAS: 2448-68-2
- PubChem: 7848545
- ChEBI: 32004
- LigandBox: D01482
- J-GLOBAL: J2.210.650C
